Organism: Homo sapiens
Source: DisGeNet, disease

Members (2):
- KRT1, KRT10

Category: Ichthyosis, Cyclic, with Epidermolytic Hyperkeratosis